Pathway figure: Antitumor mechanism of cGAS–STING pathway
Paper: cGAS–STING: From immunology and oncology view. Xiangxiang Liu, et al. Chin Med J (Engl). 2025 Nov 10;138(23). PMC12700745, F5
Possible Homo sapiens genes, matched automatically to the figure's text: CGAS, SLC19A1, CXCL10, CXCL11, NOS2, TNF

Caption: Antitumor mechanism of cGAS–STING pathway. cGAS–STING signaling exerts antitumor functions in cancer cells in an autonomous and non-autonomous manner. On the one hand, OIS secretes SASP in response to oncogenic stimuli to prevent cell proliferation, and activation of the STING signaling pathway in tumor cells may also promote apoptosis in tumor cells. On the other hand, STING activation in tumor cells promotes downstream type I IFN transcription and allows crosstalk between tumor and neighboring immune cells to modulate antitumor immunity. DCs can capture tumor-associated antigens and subsequently initiate tumor-killing by CD8+ T cells. Macrophages can produce TNF-α and express high levels of CXCl10, CXCl11, NOS2, and other molecules. Stromal cells can also be effective against tumor angiogenesis by expressing IFN-β. cGAS: Cyclic GMP-AMP synthase; cGAMP: Cyclic GMP-AMP; CIN: Chromosomal instability; CXCL: C-X-C Motif Chemokine Ligand; DCs: Dendritic cells; dsDNA: Double-stranded DNA; IFN: Interferon; ROS: Reactive oxygen species; SASP: Senescence-associated secretory phenotype; STING: Stimulator of interferon genes; NOS: Nitric oxide synthase
